Receptor: Wnt10a
Organism: Mus musculus
Protein name: Protein Wnt-10a

Ligands in cell-cell communication lists:
- A0A0R4J001: listed by OmniPath ligrecextra; inhibition
- B1ASC1: listed by OmniPath ligrecextra; stimulation
- Cer1 (Cerberus): listed by OmniPath ligrecextra; inhibition
- Dkk1 (Dickkopf-related protein 1): listed by OmniPath ligrecextra; inhibition; PMID 11448771, 17804805, 22807036
- Dkk2 (Dickkopf-related protein 2): listed by OmniPath ligrecextra; inhibition
- Dkk4 (Dickkopf-related protein 4): listed by OmniPath ligrecextra; inhibition
- Draxin (Draxin): listed by OmniPath ligrecextra; inhibition
- Frzb (Secreted frizzled-related protein 3): listed by OmniPath ligrecextra; inhibition
- Igfbp4 (Insulin-like growth factor-binding protein 4): listed by OmniPath ligrecextra; inhibition
- Notum (Palmitoleoyl-protein carboxylesterase NOTUM): listed by OmniPath ligrecextra; inhibition
- Porcn (Protein-serine O-palmitoleoyltransferase porcupine): listed by OmniPath ligrecextra; stimulation
- Rspo2 (R-spondin-2): listed by OmniPath ligrecextra; stimulation
- Rspo3 (R-spondin-3): listed by OmniPath ligrecextra; stimulation
- Rspo4 (R-spondin-4): listed by OmniPath ligrecextra; stimulation
- Serpinf1 (Pigment epithelium-derived factor): listed by OmniPath ligrecextra; inhibition
- Sfrp1 (Secreted frizzled-related protein 1): listed by OmniPath ligrecextra; inhibition
- Sfrp2 (Secreted frizzled-related protein 2): listed by OmniPath ligrecextra; inhibition
- Sfrp4 (Secreted frizzled-related sequence protein 4): listed by OmniPath ligrecextra; inhibition
- Sost (Sclerostin): listed by OmniPath ligrecextra; inhibition
- Sostdc1 (Sclerostin domain-containing protein 1): listed by OmniPath ligrecextra; inhibition
- Wif1 (Wnt inhibitory factor 1): listed by OmniPath ligrecextra; inhibition